Complex: IgM - Ig kappa immunoglobulin complex, constant regions
Organism: Homo sapiens
Complex Portal accession: CPX-6911
Also called: IgM antibody complex
Assembly: Heterotetramer

Membrane-bound or secreted glycoprotein produced by B lymphocytes. In the recognition phase of humoral immunity, the membrane-bound immunoglobulins serve as receptors which, upon binding of a specific antigen, trigger the clonal expansion and differentiation of B lymphocytes into immunoglobulin-secreting plasma cells. Secreted immunoglobulins (also known as antibodies) mediate the effector phase of humoral immunity, which results in the elimination of bound antigens. The membrane-bound form is found in the majority of normal B-cells alongside with IgD. The soluble form, which represents about 30% of the total serum immunoglobulins, is found almost exclusively as a homopentamer. IgM and IgD molecules present on B cells have identical V regions and antigen-binding sites. IgM antibodies are associated with a primary immune response.

Properties: Immunoglobulins consist of two heavy (H) and two light (L) chain subunits. All subunits both contain extracellular constant and variable domains; the variable domains are omitted from this entry as they are unique to each B cell. The antigen binding site is formed by three regions of sequence variability (the complementarity determining regions, or CDRs) of one heavy chain pairing with the three CDRs of its associated light chain. The variable domains are assembled by a process called V-(D)-J rearrangement and can then be subjected to somatic hypermutations which, after exposure to antigen and selection, allow affinity maturation for a particular antigen. Thus, each immunoglobulin has two antigen binding sites with remarkable affinity for a specific antigen. Pentameric IgM is formed by single IgM units linking to each other by disulfide bonds in the CH4 region. The pentamer also contains a polypeptide chain, the J-chain (P01591), which is bound to two of the monomers by means of a disulfide bond. The J-chain facilitates secretion at mucosal surfaces.

Gene Ontology: plasma membrane (GO:0005886); adaptive immune response (GO:0002250); antigen binding (GO:0003823); immunoglobulin receptor binding (GO:0034987); IgM immunoglobulin complex (GO:0071753); B cell receptor signaling pathway (GO:0050853); extracellular space (GO:0005615)

Components:
- IGKC (Immunoglobulin kappa constant, UniProt P01834), 2 copies
- IGHM (Immunoglobulin heavy constant mu, UniProt P01871), 2 copies

Reactome: R-HSA-983673
Evidence: biological system reconstruction evidence based on inference from background scientific knowledge used in manual assertion (ECO:0005547)
References: PMID 20176268